Jup (MGI:MGI:96650)
GO-CAM causal activity model. Organism: Mus musculus.

Annotated activities:
- Jup has alpha-catenin binding; input Ctnna1 [physical interaction: PMID 14579029]
- Jup acts causally upstream of or within desmosome assembly (occurs in keratinocyte) [mutant phenotype: PMID 18496566]
- Jup acts causally upstream of or within desmosome assembly [mutant phenotype: PMID 8954745]
- Jup acts causally upstream of or within desmosome assembly (occurs in integumental system) [mutant phenotype: PMID 9847250]
- Jup acts causally upstream of or within cell adhesion [direct assay: PMID 12847106]
- Jup acts causally upstream of or within skin development (results in development of skin) [mutant phenotype: PMID 8954745]
- Jup acts causally upstream of or within cell-cell adhesion [mutant phenotype: PMID 8954745]
- Jup acts causally upstream of or within desmosome assembly (occurs in gut) [mutant phenotype: PMID 9847250]
- Jup has protein binding; input Ctnna1 [physical interaction: PMID 14579029]
- Jup has protein binding; input Ptprt [physical interaction: PMID 16973135]
- Jup has protein binding; input Dsg1a [physical interaction: PMID 12847106]
- Jup has protein binding; input Dsc1 [physical interaction: PMID 12847106]
- Jup has protein binding; input Cdh1 [physical interaction: PMID 12847106]
Other statements:
- Jup (located in Z disc (part of cardiac muscle cell; part of heart)) [direct assay: PMID 8821035]
- Jup (located in Z disc (part of cell of skeletal muscle; part of diaphragm)) [direct assay: PMID 8821035]
- Jup (located in adherens junction (part of skin)) [direct assay: PMID 15775979]
- Jup (located in adherens junction (part of trophectoderm)) [direct assay: PMID 8582267]
- Jup (located in cell-cell junction (part of cardiac muscle cell; part of heart)) [direct assay: PMID 21296051]
- Jup (located in cell-cell junction (part of submandibular gland primordium epithelium; part of epithelial cell)) [direct assay: PMID 18816447]
- Jup (located in cell-cell junction) [direct assay: PMID 12847106]
- Jup (located in cytosol) [direct assay: PMID 12847106]
- Jup (located in desmosome (part of embryo ectoderm)) [direct assay: PMID 10662781]
- Jup (located in desmosome (part of extraembryonic visceral endoderm)) [direct assay: PMID 10662781]
- Jup (located in desmosome (part of keratinocyte)) [mutant phenotype: PMID 18496566]
- Jup (located in desmosome (part of mouse)) [direct assay: PMID 9864371]
- Jup (located in desmosome (part of skin)) [direct assay: PMID 15775979]
- Jup (located in desmosome) [direct assay: PMID 14673151]
- Jup (part of catenin complex) [direct assay: PMID 8853988]